EC 3.1.1.4: phospholipase A2 (BRENDA) (part 10 of 22)
Reaction: phosphatidylcholine + H2O = 1-acylglycerophosphocholine + a carboxylate
Inhibitors (-) in Rattus norvegicus: pure phospholipid vesicles (exception: vesicles composed of phosphatidylcholine or phosphatidylinositol 4,5-bisphosphate) [Yang 1999]; anti-peptide antibody (group II PLA2-antibody) [Oishi 1996]; 1-hexadecyl-3-trifluoroethylglycero-sn-2-phosphomethanol (MJ33, competitive inhibitor) [Wang 1994]; Ba2+ [Wang 1994, Hanahan 1971]; Ca2+ (30% decrease of activity at 5-10 mM) [Wang 1994]; Mg2+ [Wang 1994, Rahman 1973]; surfactant protein A [Wang 1994, Wu 2009]; Cu2+ [Rahman 1973]; deoxycholate (substrate: phosphatidylcholine) [Rahman 1973]; EDTA [Rahman 1973, Hanahan 1971]; Fe2+ [Rahman 1973, Hanahan 1971]; Hg2+ [Rahman 1973]; Triton X-100 [Rahman 1973]; Zn2+ [Rahman 1973, Hanahan 1971]; arachidonyl trifluoromethyl ketone [Lee 2003]; KCl (strong inhibition) [Lee 2003]; NaCl (strong inhibition) [Lee 2003]; Ca2+ (partial inhibition, isoform PLA2-H) [Farooqui 2000]; (6E)-6-(bromomethylene)-3-(1-naphthyl)tetrahydro-2H-pyran-2-one (i.e. BEL, bromoenol lactone suicide inhibitor, alkylates Cys-residues) [Song 2006]; 3-[2-[2-(2,2-diphenylethyl)-3,5-dioxo-1,2,4-oxadiazolidin-4-yl]ethoxy]benzoate [Gopalsamy 2006]; 4-([(2E)-4-[2-(2,2-diphenylethyl)-3,5-dioxo-1,2,4-oxadiazolidin-4-yl]but-2-en-1-yl]oxy)benzoate [Gopalsamy 2006]; 4-([(2E)-4-[3-(diphenylmethyl)-2,4,6-trioxo-5-prop-2-en-1-yl-1,3,5-triazinan-1-yl]but-2-en-1-yl]oxy)benzoic acid [Gopalsamy 2006]; 4-([(2E)-4-[3-(diphenylmethyl)-5-ethyl-2,4,6-trioxo-1,3,5-triazinan-1-yl]but-2-en-1-yl]oxy)benzoic acid [Gopalsamy 2006]; 4-([(2E)-4-[3-benzyl-5-(diphenylmethyl)-2,4,6-trioxo-1,3,5-triazinan-1-yl]but-2-en-1-yl]oxy)benzoic acid [Gopalsamy 2006]; 4-([(2E)-4-[3-butyl-5-(diphenylmethyl)-2,4,6-trioxo-1,3,5-triazinan-1-yl]but-2-en-1-yl]oxy)benzoic acid [Gopalsamy 2006]; 4-([4-[2-(2,2-diphenylethyl)-3,5-dioxo-1,2,4-oxadiazolidin-4-yl]but-2-yn-1-yl]oxy)benzoate [Gopalsamy 2006]; 4-[2-[2-(1-benzyl-2-phenylethyl)-3,5-dioxo-1,2,4-oxadiazolidin-4-yl]ethoxy]benzoate [Gopalsamy 2006]; 4-[2-[2-(2,2-diphenylethyl)-3,5-dioxo-1,2,4-oxadiazolidin-4-yl]ethoxy]-2-hydroxybenzoate [Gopalsamy 2006]; 4-[2-[2-(2,2-diphenylethyl)-3,5-dioxo-1,2,4-oxadiazolidin-4-yl]ethoxy]benzoate [Gopalsamy 2006]; 4-[2-[2-(diphenylmethyl)-3,5-dioxo-1,2,4-oxadiazolidin-4-yl]ethoxy]benzoate [Gopalsamy 2006]; 4-[2-[3-(2,2-diphenylethyl)-5-ethyl-2,4,6-trioxo-1,3,5-triazinan-1-yl]ethoxy]benzoic acid [Gopalsamy 2006]; 4-[2-[3-(diphenylmethyl)-2,4,6-trioxo-5-phenyl-1,3,5-triazinan-1-yl]ethoxy]benzoic acid [Gopalsamy 2006]; 4-[2-[3-(diphenylmethyl)-2,4,6-trioxo-5-prop-2-en-1-yl-1,3,5-triazinan-1-yl]ethoxy]benzoic acid [Gopalsamy 2006]
Inhibitors (-) in Rattus norvegicus: 4-[2-[3-(diphenylmethyl)-5-ethyl-2,4,6-trioxo-1,3,5-triazinan-1-yl]ethoxy]benzoic acid [Gopalsamy 2006]; 4-[2-[3-benzyl-5-(diphenylmethyl)-2,4,6-trioxo-1,3,5-triazinan-1-yl]ethoxy]benzoic acid [Gopalsamy 2006]; 4-[2-[3-butyl-5-(diphenylmethyl)-2,4,6-trioxo-1,3,5-triazinan-1-yl]ethoxy]benzoic acid [Gopalsamy 2006]; 4-[2-[5-chloro-1-(diphenylmethyl)-2-methyl-1H-indol-3-yl]ethoxy]benzoic acid [Gopalsamy 2006]; 4-[3-[2-(2,2-diphenylethyl)-3,5-dioxo-1,2,4-oxadiazolidin-4-yl]propoxy]benzoate [Gopalsamy 2006]; 4-[4-[2-(2,2-diphenylethyl)-3,5-dioxo-1,2,4-oxadiazolidin-4-yl]butoxy]benzoate [Gopalsamy 2006]; inhibition mechanisms of 1,2,4-oxadiazolidin-3,5-diones and 1,3,5-triazin-2,4,6-triones, overview [Gopalsamy 2006]; hexadecyl-3-trifluorethylglycero-sn-2-phospho-methanol (i.e. MJ33) [Wu 2009]; SB202190 and PD98059 abolish the enzyme activation by phosphorylation through protein kinase C by specific inhibition of PKC [Wu 2009]; 7,7-dimethyl-5,8-eicosadienoic acid [Duncan 2008]; arachidonyl trifluoromethyl ketone (i.e. AACOCF3) [Duncan 2008]; methyl arachidonyl fluorophosphate (i.e. MAFP, an inhibitor of cysteine-dependent phospholipases) [Duncan 2008]; no inhibition of AdPLA and sPLA2 by bromoenolactone [Duncan 2008]; thioetheramide [Duncan 2008]; lysophosphatidylcholines (inhibitory plasma compounds, profile determination by mass spectroscopy, overview) [Cunningham 2008]; no inhibition by decanoyl lysophosphatidylcholine in vitro [Cunningham 2008]; palmitoyl lysophosphatidylcholines (competitive product inhibition) [Cunningham 2008]; stearoyl lysophosphatidylcholines (competitive product inhibition) [Cunningham 2008]; arachidonyl trifluoromethyl ketone (i.e. AACOCF3, a cPLA2-specific inhibitor) [Song 2009]; 4-(((2E)-4-[1-(diphenylmethyl)-2,4-dioxo-1,4-dihydroquinazolin-3(2H)-yl]but-2-en-1-yl)oxy)benzoic acid [Kirincich 2009]; 4-(((2E)-4-[3-(diphenylmethyl)-2,4-dioxo-3,4-dihydroquinazolin-1(2H)-yl]but-2-en-1-yl)oxy)benzoic acid [Kirincich 2009]; 4-(((2E)-4-[3-(diphenylmethyl)-2,4-dioxo-7-(1H-1,2,4-triazol-1-yl)-3,4-dihydroquinazolin-1(2H)-yl]but-2-en-1-yl)oxy)benzoic acid [Kirincich 2009]; 4-(((2E)-4-[3-(diphenylmethyl)-7-fluoro-2,4-dioxo-3,4-dihydroquinazolin-1(2H)-yl]but-2-en-1-yl)oxy)benzoic acid [Kirincich 2009]; 4-(((2E)-4-[3-(diphenylmethyl)-7-methoxy-2,4-dioxo-3,4-dihydroquinazolin-1(2H)-yl]but-2-en-1-yl)oxy)benzoic acid [Kirincich 2009]; 4-(((2E)-4-[3-(diphenylmethyl)-7-nitro-2,4-dioxo-3,4-dihydroquinazolin-1(2H)-yl]but-2-en-1-yl)oxy)benzoic acid [Kirincich 2009]
Inhibitors (-) in Rattus norvegicus: 4-(((2E)-4-[7-chloro-3-(diphenylmethyl)-2,4-dioxo-3,4-dihydroquinazolin-1(2H)-yl]but-2-en-1-yl)oxy)benzoic acid [Kirincich 2009]; methyl-arachidonylfluorophosphonate (irreversible inhibitor of cPLA2 and iPLA2. Ser214 site in microtubule-associated protein Tau is hyperphosphorylated upon inhibitor treatment) [De-Paula 2010]; antiflammine [Du 2011]; acteoside (phenylethanoid glycoside isolated from Clerodendron trichotomum Thunberg, competitive. Acts on cytosolic Ca2+-dependent phospholipase A2 rather than secretory phospholipase A2) [Song 2012]; diethyl 4-nitrophenyl phosphate [Fisher 2018]; no inhibition by bromoenol lactone [Fisher 2018]
Ki in Rattus norvegicus: 0.0059 mM for acteoside (pH 8.5, 22°C, crude protein preparation) [Song 2012]
IC50 in Rattus norvegicus: 0.0013 mM for 4-([(2E)-4-[3-(diphenylmethyl)-2,4,6-trioxo-5-prop-2-en-1-yl-1,3,5-triazinan-1-yl]but-2-en-1-yl]oxy)benzoic acid [Gopalsamy 2006]; 0.0013 mM for 4-([(2E)-4-[3-benzyl-5-(diphenylmethyl)-2,4,6-trioxo-1,3,5-triazinan-1-yl]but-2-en-1-yl]oxy)benzoic acid [Gopalsamy 2006]; 0.0016 mM for 4-([(2E)-4-[3-(diphenylmethyl)-5-ethyl-2,4,6-trioxo-1,3,5-triazinan-1-yl]but-2-en-1-yl]oxy)benzoic acid [Gopalsamy 2006]; 0.0024 mM for 4-([(2E)-4-[3-butyl-5-(diphenylmethyl)-2,4,6-trioxo-1,3,5-triazinan-1-yl]but-2-en-1-yl]oxy)benzoic acid [Gopalsamy 2006]; 0.003 mM for 4-[2-[5-chloro-1-(diphenylmethyl)-2-methyl-1H-indol-3-yl]ethoxy]benzoic acid [Gopalsamy 2006]; 0.0035 mM for 4-[2-[3-benzyl-5-(diphenylmethyl)-2,4,6-trioxo-1,3,5-triazinan-1-yl]ethoxy]benzoic acid [Gopalsamy 2006]; 0.005 mM for 4-[2-[3-(diphenylmethyl)-2,4,6-trioxo-5-prop-2-en-1-yl-1,3,5-triazinan-1-yl]ethoxy]benzoic acid [Gopalsamy 2006]; 0.0056 mM for 4-[2-[3-butyl-5-(diphenylmethyl)-2,4,6-trioxo-1,3,5-triazinan-1-yl]ethoxy]benzoic acid [Gopalsamy 2006]; 0.0067 mM for 4-[2-[2-(2,2-diphenylethyl)-3,5-dioxo-1,2,4-oxadiazolidin-4-yl]ethoxy]benzoate [Gopalsamy 2006]; 0.0075 mM for 4-[2-[3-(diphenylmethyl)-5-ethyl-2,4,6-trioxo-1,3,5-triazinan-1-yl]ethoxy]benzoic acid [Gopalsamy 2006]; 0.0124 mM for 4-[3-[2-(2,2-diphenylethyl)-3,5-dioxo-1,2,4-oxadiazolidin-4-yl]propoxy]benzoate [Gopalsamy 2006]; 0.023 mM for 4-([4-[2-(2,2-diphenylethyl)-3,5-dioxo-1,2,4-oxadiazolidin-4-yl]but-2-yn-1-yl]oxy)benzoate [Gopalsamy 2006]; 0.027 mM for 4-[2-[2-(2,2-diphenylethyl)-3,5-dioxo-1,2,4-oxadiazolidin-4-yl]ethoxy]-2-hydroxybenzoate [Gopalsamy 2006]; 0.03 mM for 4-[2-[3-(2,2-diphenylethyl)-5-ethyl-2,4,6-trioxo-1,3,5-triazinan-1-yl]ethoxy]benzoic acid [Gopalsamy 2006]; 0.05 mM for 4-[2-[2-(diphenylmethyl)-3,5-dioxo-1,2,4-oxadiazolidin-4-yl]ethoxy]benzoate (above) [Gopalsamy 2006]; 0.05 mM for 4-[2-[2-(1-benzyl-2-phenylethyl)-3,5-dioxo-1,2,4-oxadiazolidin-4-yl]ethoxy]benzoate (above) [Gopalsamy 2006]; 0.05 mM for 3-[2-[2-(2,2-diphenylethyl)-3,5-dioxo-1,2,4-oxadiazolidin-4-yl]ethoxy]benzoate (above) [Gopalsamy 2006]; 0.05 mM for 4-[4-[2-(2,2-diphenylethyl)-3,5-dioxo-1,2,4-oxadiazolidin-4-yl]butoxy]benzoate (above) [Gopalsamy 2006]; 0.05 mM for 4-([(2E)-4-[2-(2,2-diphenylethyl)-3,5-dioxo-1,2,4-oxadiazolidin-4-yl]but-2-en-1-yl]oxy)benzoate (above) [Gopalsamy 2006]; 0.05 mM for 4-[2-[3-(diphenylmethyl)-2,4,6-trioxo-5-phenyl-1,3,5-triazinan-1-yl]ethoxy]benzoic acid (above) [Gopalsamy 2006]; 0.006 mM for 4-(((2E)-4-[3-(diphenylmethyl)-7-fluoro-2,4-dioxo-3,4-dihydroquinazolin-1(2H)-yl]but-2-en-1-yl)oxy)benzoic acid (whole blood assay) [Kirincich 2009]
IC50 in Rattus norvegicus: 0.009 mM for 4-(((2E)-4-[3-(diphenylmethyl)-7-methoxy-2,4-dioxo-3,4-dihydroquinazolin-1(2H)-yl]but-2-en-1-yl)oxy)benzoic acid (whole blood assay) [Kirincich 2009]; 0.011 mM for 4-(((2E)-4-[7-chloro-3-(diphenylmethyl)-2,4-dioxo-3,4-dihydroquinazolin-1(2H)-yl]but-2-en-1-yl)oxy)benzoic acid (whole blood assay) [Kirincich 2009]; 0.011 mM for 4-(((2E)-4-[3-(diphenylmethyl)-2,4-dioxo-7-(1H-1,2,4-triazol-1-yl)-3,4-dihydroquinazolin-1(2H)-yl]but-2-en-1-yl)oxy)benzoic acid (whole blood assay) [Kirincich 2009]; 0.012 mM for 4-(((2E)-4-[1-(diphenylmethyl)-2,4-dioxo-1,4-dihydroquinazolin-3(2H)-yl]but-2-en-1-yl)oxy)benzoic acid (whole blood assay) [Kirincich 2009]; 0.013 mM for 4-(((2E)-4-[3-(diphenylmethyl)-7-nitro-2,4-dioxo-3,4-dihydroquinazolin-1(2H)-yl]but-2-en-1-yl)oxy)benzoic acid (whole blood assay) [Kirincich 2009]; 0.014 mM for 4-(((2E)-4-[3-(diphenylmethyl)-2,4-dioxo-3,4-dihydroquinazolin-1(2H)-yl]but-2-en-1-yl)oxy)benzoic acid (whole blood assay) [Kirincich 2009]
KM in Rattus norvegicus: 0.2 mM for arachidonyl phosphatidylethanolamine (neutral nuclear PLA2) [Oishi 1996]; 1.83 mM for L-1-acyl-2-arachidonyl-sn-glycerol-3-phosphatidylethanolamine (pH 7.5) [Lee 2003]; 0.005 mM for 1-palmitoyl-2-linoleoyl-phosphatidylethanolamine (pH 8.0, 25°C, recombinant enzyme) [Duncan 2008]; 0.0073 mM for 1-palmitoyl-2-linoleoyl-phosphatidylserine (pH 8.0, 25°C, recombinant enzyme) [Duncan 2008]; 0.0082 mM for 1-palmitoyl-2-arachidonyl-phosphatidylcholine (pH 8.0, 25°C, recombinant enzyme) [Duncan 2008]; 0.0116 mM for 1-palmitoyl-2-linoleoyl-phosphatidic acid (pH 8.0, 25°C, recombinant enzyme) [Duncan 2008]; 0.0175 mM for 1,2-dilinoleoyl-phosphatidylcholine (pH 8.0, 25°C, recombinant enzyme) [Duncan 2008]; 0.0186 mM for 1-palmitoyl-2-linoleoyl-phosphatidylcholine (pH 8.0, 25°C, recombinant enzyme) [Duncan 2008]
Specific activity in Rattus norvegicus: 0.6 µmol/min/mg (iPLA2 in a 30000fold purification, substrate: 1-stearoyl-2-arachidonoylphosphatidylcholine) [Yang 1999]; 2 µmol/min/mg (iPLA2 in a 30000fold purification, substrate: 1-palmitoyl-2-arachidonoylphosphatidylcholine) [Yang 1999]; 3 µmol/min/mg (iPLA2 in a 30000fold purification, substrate: 1-palmitoyl-2-oleolylphosphatidylcholine) [Yang 1999]; 4.3 µmol/min/mg (iPLA2 in a 30000fold purification, substrate: 1,2-dipalmitoyl-phosphatidylcholine) [Yang 1999]; 5.9 µmol/min/mg (iPLA2 in a 30000fold purification, substrate: 1-palmitoyl-2-linoleoylphosphatidylethanolamine) [Yang 1999]; 10 µmol/min/mg (iPLA2 in a 30000fold purification, substrate: 1-palmitoyl-2-linoleoylphosphatidylcholine) [Yang 1999]; 0.04 µmol/min/mg (renatured enzyme, substrate: 1,2-dipalmitoyl-phosphatidylcholine) [Wang 1994]; 0.56 µmol/min/mg (native enzyme, substrate: 1,2-dipalmitoyl-phosphatidylcholine) [Wang 1994]; 0.0172 µmol/min/mg (substrate: 1-acyl-arachidonoyl-sn-glycero-3-phosphoethanolamine) [Nakatani 1994]; 5000 µmol/min/mg (substrate: phosphatidylethanolamine) [Rahman 1973]
Function in Rattus norvegicus: physiological function (PLA2 signaling pathways indirectly influence the phosphorylation state of Tau) [De-Paula 2010]; physiological function (the enzyme has important physiological roles in the turnover (synthesis and degradation) of lung surfactant phospholipids, in the repair of peroxidized cell membranes, and in the activation of NADPH oxidase type 2) [Fisher 2018]
Localisation in Rattus norvegicus: cytoplasm [Yang 1999, Larsson Forsell 1999, Nakatani 1994]; secretory granule [Yang 1999, Chen 1998]; plasma membrane (one isoform of iPLA2) [Larsson Forsell 1999]; nucleus (in chromatin rich fraction) [Oishi 1996]; lamellar body [Wang 1994]; lysosome [Vignais 1976]; microsome [Vignais 1976]; mitochondrion [Vignais 1976]; plasma membrane [Vignais 1976]; membrane [Winstead 2000]; cytosol [Lee 2003, Song 2009, Song 2012, Fisher 2018]; cytosol (isozyme cPLA2alpha) [Gopalsamy 2006]; extracellular (group IIC sPLA2) [Burke 2009a]; cytosol (AdPLA) [Duncan 2008]; membrane (the adipose-specific phospholipase A2 AdPLA is membrane-associated) [Duncan 2008]; subcellular localization of AdPLA, overview [Duncan 2008]; perinuclear space (AdPLA) [Duncan 2008]; extracellular (the enzyme is secreted) [Cunningham 2008]; extracellular [Song 2009]; lysosome (and lysosomal-related organelles) [Fisher 2018]
Source tissue in Rattus norvegicus: brain (iPLA2) [Yang 1999]; brain [Larsson Forsell 1999, Farooqui 2000]; liver [Chen 1998, Vignais 1976, Lee 2003, Duncan 2008]; lung [Chen 1998, Wang 1994, Duncan 2008]; hepatoma ascites cell line [Oishi 1996]; RBL-2H3 cell [Nakatani 1994, Song 2012]; spleen [Rahman 1973, Duncan 2008]; muscle [Winstead 2000, Duncan 2008]; forebrain (isoform cPLA2-alpha) [Farooqui 2000]; hindbrain (isoform cPLA2-alpha) [Farooqui 2000]; spinal cord (isoform cPLA2-alpha) [Farooqui 2000]; brain (distribution of sPLa2-IIe, sPLA2-V, and sPLA2-X is mainly neuronal with highest abundance in cerebral cortex and hippocampus. Enzymes are differentially induced by kainic acid) [Kolko 2006]; cerebral cortex (distribution of sPLa2-IIe, sPLA2-V, and sPLA2-X is mainly neuronal with highest abundance in cerebral cortex and hippocampus. Enzymes are differentially induced by kainic acid) [Kolko 2006]; hippocampus (distribution of sPLa2-IIe, sPLA2-V, and sPLA2-X is mainly neuronal with highest abundance in cerebral cortex and hippocampus. Enzymes are differentially induced by kainic acid) [Kolko 2006]; neuron (primary culture) [Kolko 2006]; mast cell [Gopalsamy 2006]; alveolar type II cell [Wu 2009]; testis (group IIC sPLA2) [Burke 2009a]; colon [Duncan 2008]; gonad [Duncan 2008]; heart [Duncan 2008]; kidney [Duncan 2008]; expression profiles of isozymes iPLA2beta, sPLA2alpha, and AdPLA, overview [Duncan 2008]; skin [Duncan 2008]; white adipose tissue (AdPLA is highly expressed specifically in white adipose tissue and is induced during preadipocyte differentiation into adipocytes, overview) [Duncan 2008]; blood plasma [Cunningham 2008]; hippocampus [Song 2009, De-Paula 2010]; hypothalamus [Song 2009]; olfactory bulb [Song 2009]; blood [Kirincich 2009]; embryo [De-Paula 2010]; neuron [De-Paula 2010]
Post-translational modification in Rattus norvegicus: phosphoprotein (the aiPLA2 is activated by phosphorylation, specifically at Thr177, through protein kinase C by about 75%, several active isoforms of Erk and p38 phosphorylate Prdx6 resulting in a 11fold increase in aiPLA2 activity) [Wu 2009]
Variants in Rattus norvegicus: C651A (catalytic activity similar to wild-type, inactivation by (6E)-6-(bromomethylene)-3-(1-naphthyl)tetrahydro-2H-pyran-2-one requires higher concentrations than for wild-type) [Song 2006]
Subunits in Rattus norvegicus: monomer (1 * 200000, SDS-PAGE) [Lee 2003]; AdPLA contains no characteristic serine lipase motif, i.e. GXSXG or GXSGS [Duncan 2008]
Molecular weight in Rattus norvegicus: 80000 Da (SDS-PAGE) [Yang 1999]; 33000 Da [Oishi 1996]; 15000 Da (gel filtration, gel electrophoresis, SDS-PAGE) [Wang 1994, Rahman 1973]; 90000 Da (gel filtration, SDS-PAGE) [Nakatani 1994]; 85000-88000 Da [Winstead 2000]; 197000 Da (gel filtration) [Lee 2003]; 200000 Da (SDS-PAGE) [Lee 2003]; 14000 Da (secretory PLA2) [Farooqui 2000]; 100000 Da (isoform PLA2-L) [Farooqui 2000]; 200000-500000 Da (isoform PLA2-H) [Farooqui 2000]
pH optimum in Rattus norvegicus: 9-10 [Oishi 1996]; 4 [Wang 1994]; 4.5 (lysosomal PLA) [Vignais 1976]; 8.5-9 (PLA in mitochondia, microsomes, plasma membrane) [Vignais 1976]; 7 [Rahman 1973]; 7.5 [Lee 2003]; 8.3 [Farooqui 2000]; 7.4 (assay at) [Wu 2009, Cunningham 2008]; 8 (assay at) [Duncan 2008]; 7.8 (assay at) [Song 2009]
pH range in Rattus norvegicus: 6-9 [Rahman 1973]; 7-8.5 (no activity below pH 7 or above pH 8.5) [Lee 2003]
Temperature optimum in Rattus norvegicus: 37 °C (assay at) [Wu 2009]; 25 °C (assay at) [Duncan 2008, Song 2009]
Thermal stability in Rattus norvegicus: 60 °C (for 10 min at pH 5.0 no loss of activity, at pH 7.0 50% of activity remains, pH 9.0 leads to complete loss of activity) [Rahman 1973]
Storage in Rattus norvegicus: -20°C, activity increased 3fold after storage for one week [Wang 1994]
Cloning in Rattus norvegicus: expression of untagged enzyme [Wu 2009]; overexpression of His-tagged and/or fluoresence-tagged phospholipase A2 in COS-7 cells, perinuclear region, membranes and cytosol, or 3T3-L1 preadipocytic cells [Duncan 2008]
Purification in Rattus norvegicus: 30000fold from rat brain, 90% pure protein [Yang 1999]; column chromatography, immunoadsorbent column containing group II PLA2-antibodies, 735fold [Oishi 1996]; 560fold [Wang 1994]; column chromatography steps [Nakatani 1994]; column chromatography [Rahman 1973]; recombinant untagged enzyme by ion-exchange chromatography and gel filtration [Wu 2009]
Names used in Rattus norvegicus: PLA2-H [Farooqui 2000]; PLA2-L (identical to cPLA2-alpha) [Farooqui 2000]; sPLA-V [Kolko 2006]; sPLA2-IIE [Kolko 2006]; sPLA2-X [Kolko 2006]; cPLA2alpha [Gopalsamy 2006, Duncan 2008, Kirincich 2009]; cytosolic phospholipase A2alpha [Gopalsamy 2006, Kirincich 2009]; aiPLA2 [Wu 2009, Fisher 2018]; peroxiredoxin 6 [Wu 2009, Fisher 2018]; Prdx6 [Wu 2009, Fisher 2018]; Ca2+-independent iPLA2 [Burke 2009a]; cytosolic cPLA2 [Burke 2009a]; PLA2 [Burke 2009a, Cunningham 2008, Song 2009, Du 2011]; secreted sPLA2 [Burke 2009a]; AdPLA [Duncan 2008]; specific phospholipase A2 [Duncan 2008]; sPLA2 [Duncan 2008]; cPLA2 [Song 2009, De-Paula 2010]; calcium-d-independent cytosolic PLA2 [De-Paula 2010]; calcium-dependent cytosolic PLA2 [De-Paula 2010]; iPLA2 [De-Paula 2010]

Protein in Mus musculus: studied in [Chen 1998, Steiner 1991, Winstead 2000, Bailey 2007, Grkovich 2009, Bate 2008, Burke 2009a, Oslund 2008, Boittin 2010, Chalbot 2009, Bhattacharya 2009, Burke 2009c, Ghomashchi 2010, Escoffier 2011]; Pla2g4a (P47713) [Kita 2006, Zizza 2012, Naini 2016]; gene lpla2 [Abe 2006]; Pla2g2e (Q9QUL3) (isozymes of sPLA2 groups IIE, III, V, and X) [Peroutka 2008]; male C57BL/6J mice [Ma 2010]; male DBA/1J mice [Tai 2010]; female BALB/c mice [Markakis 2010]; Prdx6 (O08709) [Fisher 2018]; Pla2g4b (P0C871), Pla2g4a (P47713) [Chuang 2015]; Pla2g2f (Q9QZT4) [Yamamoto 2017]
Natural substrates and products in Mus musculus: phospholipids + H2O -> ? (eicosanoids) [Chen 1998, Steiner 1991]; phospholipids + H2O -> ? (cancer) [Steiner 1991]; phospholipid + H2O -> lysophospholipid + fatty acid (the enzyme is essential for production of two classes of lipid mediators, fatty acid metabolites, and lysophospholipid-related lipids, and is involved in the remodeling of membrane phospholipids, physiologic functions, overview) [Kita 2006]; during apoptosis, changes occur in lymphocyte membranes that render them susceptible to hydrolysis by secretory phospholipase A2, mechanism, the membranes of apoptotic cells become susceptible to sPLA2 through a reduction in lipid-neighbor interactions that facilitates migration of phospholipids into the enzyme active site, overview [Bailey 2007]; prion infection greatly increased both the phosphorylation of cPLA2 and prostaglandin E2 production, the alternatively folded prion protein PrPSc causes a dose-dependent increase in the free cholesterol concentration of cortical neurons, overview [Bate 2008]; the phospholipase A2 superfamily consists of many different groups of enzymes that catalyze the hydrolysis of the sn-2 ester bond in a variety of different phospholipids, products of the hydrolysis of the sn-2 ester bond of phospholipid are a free fatty acid and lysophospholipid [Burke 2009a]; phospholipids + H2O -> ? [Ghomashchi 2010]; sPLA2-IIE preferentially hydrolyzes the minor lipoprotein phospholipids, phosphatidylethanolamine and phosphatidylserine, with no fatty acid selectivity [Yamamoto 2017]; sPLA2-X secreted from sperm acrosomes selectively hydrolyzes docosahexaenoic acid- or docosapentaenoic acid-containing phosphatidylcholine in the sperm membrane to release docosahexaenoic acid, docosapentaenoic acid, and lysophosphatidylcholine [Yamamoto 2017]
Substrates and products in Mus musculus: 1-acyl-2-arachidonoyl-sn-glycerophosphocholine + H2O -> 1-acyl-sn-glycerophosphocholine + arachidonic acid [Steiner 1991]; 1-acyl-2-arachidonoyl-sn-glycerophosphoethanolamine + H2O -> 1-acyl-sn-glycerophosphoethanolamine + arachidonic acid [Steiner 1991]; 1-acyl-2-linoleoyl-sn-glycerophosphocholine + H2O -> 1-acyl-sn-glycerophosphocholine + linoleic acid [Steiner 1991]; 1-acyl-2-oleoyl-sn-glycerophosphocholine + H2O -> 1-acyl-sn-glycerophosphocholine + oleic acid [Steiner 1991]; 1-acyl-2-palmitoyl-sn-glycerophosphocholine + H2O -> 1-acyl-sn-glycerophosphocholine + palmitic acid [Steiner 1991]; 1-stearoyl-2-arachidonoylphosphatidylcholine + H2O -> 1-stearoyl-glycerophosphorylcholine + arachidonic acid [Steiner 1991]; phosphatidylinositol + arachidonic acid -> arachidonoyl phosphatidylinositol + fatty acid [Steiner 1991]; 1,2-dipalmitoyl-sn-glycero-3-phosphorylcholine + H2O -> 1-palmitoyl-sn-glycero-3-phosphorylcholine + palmitic acid (in mixed micelles with Triton X-100) [Winstead 2000]; 1-palmitoyl-2-arachidonoyl-sn-glycero-3-phosphorylcholine + H2O -> 1-palmitoyl-sn-glycero-3-phosphorylcholine + arachidonic acid (in mixed micelles with Triton X-100) [Winstead 2000]; enzyme exhibits lyspohospholipase activity, lysophospholipid transacylase acitivty and phospholipase A2 activity [Winstead 2000]; phospholipid + H2O -> lysophospholipid + fatty acid [Kita 2006]; 1,2-dipalmitoyl-sn-glycero-3-phosphocholine + H2O -> 1-palmitoyl-sn-glycero-3-phosphocholine + palmitate [Abe 2006]; 1-oleoyl-2-palmitoyl-sn-glycero-3-phosphocholine + H2O -> 1-oleoyl-sn-glycero-3-phosphocholine + palmitate [Abe 2006]; 1-palmitoyl-2-oleoyl-sn-glycero-3-phosphocholine + H2O -> 1-palmitoyl-sn-glycero-3-phosphocholine + oleate [Abe 2006]; substrate specificity, overview, Lpla2 also shows transacylase activity transferring fatty acids from phosphatidylcholine or phosphatidylethanolamine liposomes onto N-acetylsphingosine incorporated into phospholipid liposomes, positional specificity, overview [Abe 2006]; glycerophospholipid + H2O -> arachidonic acid + ? [Grkovich 2009]; arachidonyl thio-PC + H2O -> arachidonic acid + (7R)-4-hydroxy-N,N,N-trimethyl-7-sulfanyl-3,5,9-trioxa-4-phosphapentacosan-1-aminium 4-oxide [Ma 2010]; production of lysophosphatidylcholine [Boittin 2010]; 1,2-bis-(4,4-difluoro-5,7-dimethyl-4-bora-3a,4a-diaza-s-indacene-3-undecanoyl)-sn-glycero-3-phosphocholine + H2O -> ? [Chalbot 2009]; 1,2-dioleoyl-L-alpha-phosphatidylcholine + H2O -> ? [Chalbot 2009]
Substrates and products in Mus musculus: 1-palmitoyl-2-arachidonoylphosphatidylcholine + H2O -> 1-palmitoyl-glycerophosphorylcholine + arachidonic acid [Tai 2010]; cPLA2 may release fatty acid hydroperoxides from membranes following denervation [Bhattacharya 2009]; 1-palmitoyl-2-arachidonoyl-phosphatidylcholine + H2O -> ? [Markakis 2010]; l-O-alkyl-2-acetyl-sn-glycero-3-phosphocholine + H2O -> ? [Markakis 2010]; oxidized phosphatidylcholine + H2O -> lysophosphatidylcholine + fatty acid (great amount of oxidized phosphatidylcholine of oxidized LDL is hydrolyzed at the sn-2 position) [Markakis 2010]; 1-palmitoyl-2-arachidonyl-sn-glycerol-3-phosphocholine + H2O -> ? [Ghomashchi 2010]; 1-palmitoyl-2-oleoyl-phosphatidylcholine + H2O -> ? [Ghomashchi 2010]; 1-palmitoyl-2-oleoyl-phosphatidylethanolamine + H2O -> ? [Ghomashchi 2010]; 1-palmitoyl-2-oleoyl-phosphatidylglycerol + H2O -> ? [Ghomashchi 2010]; 1-palmitoyl-2-oleoyl-phosphatidylinositol + H2O -> ? [Ghomashchi 2010]; 1-palmitoyl-2-oleoyl-sn-glycero-3-phosphate + H2O -> ? [Ghomashchi 2010]; 1-palmitoyl-sn-glycero-3-phosphocholine + H2O -> ? [Ghomashchi 2010]; isoform cPLA2beta shows no activity with 1-palmitoyl-2-oleoyl-phosphatidylcholine [Ghomashchi 2010]; 1,2-dipalmitoyl-sn-phosphatidylcholine + H2O -> 1-palmitoyl-sn-phosphatidylcholine + palmitate (the catalytic site for aiPLA2 activity is an S32-H26-D140 triad) [Fisher 2018]
Metals and ions in Mus musculus: Ca2+ [Chen 1998]; Ca2+ (Ca2+-dependent association with cellular membranes) [Steiner 1991]; Ca2+ (required) [Kita 2006]; Ca2+ (required by sPLA2) [Burke 2009a]; Ca2+ independent PLA2, iPLA2s, includes three different types GVIA, GVIB, and GVIC PLA2 [Burke 2009a]; Ca2+ (is required for catalytic activity. With increase in the concentration of calcium, increase of recombinant sPLA2 activity) [Chalbot 2009]; Ca2+ (required for catalysis) [Tai 2010]; Ca2+ (cytosolic isoform PLA2beta action on phosphatidylcholine vesicles displays a requirement for Ca2+ only in the presence of cardiolipin) [Ghomashchi 2010]; Ca2+-independent enzyme [Fisher 2018]
Activators (+) in Mus musculus: in apoptosis the initial rate of hydrolysis is elevated at all enzyme concentrations, the total amount of reaction product is increased fourfold, and adsorption of the enzyme to the membrane surface is unaltered [Bailey 2007]; ATP (cellular GIVA PLA2 activity is induced by the treatment of cells with Ca+2 mobilizing agonists, such as the purinergic P2X7 receptor agonist ATP) [Grkovich 2009]; diacylglycerol (exogenous diacylglycerol stimulates GIVA PLA2-mediated arachidonic acid release) [Grkovich 2009]; involvement of phosphatidic acid phosphohydrolase 1 (PAP-1) and protein kinase C (PKC) in the Toll-like receptor-4 (TLR-4) activation of GIVA PLA2. Ca+2 influx is not required for TLR-4 mediated activation of the GIVA PLA2 [Grkovich 2009]; cPLA2 is activated by phosphorylation involving the cellular prion protein, overview [Bate 2008]; cardiolipin (cytosolic isoform PLA2beta action on phosphatidylcholine vesicles is activated by anionic phosphoinositides and cardiolipin) [Ghomashchi 2010]

References:
[Yang 1999] Yang, H-C.; Mosior, M.; Ni, B.; Dennis, E.A. Regional distribution, ontogeny, purification, and characterization of the Ca2+-independent phospholipase A2 from rat brain (1999), J. Neurochem., 73, 1278-1287.
[Larsson Forsell 1999] Larsson Forsell, P.K.A.; Kennedy, B.P.; Claesson, H.E. The human calcium-independent phospholipase A2 gene (1999), Eur. J. Biochem., 262, 575-585.
[Chen 1998] Chen, D.; Dennis, E.A. Expression and characterization of human group V phospholipase A2 (1998), Biochim. Biophys. Acta, 1394, 57-64.
[Oishi 1996] Oishi, T.; Tamiya-Koizumi, K.; Kudo, I.; Iino, S.; Takagi, K.; Yoshida, Y. Purification and characterization of nuclear alkaline phospholipase A2 in rat ascites hepatoma cells (1996), FEBS Lett., 394, 55-60.
[Wang 1994] Wang, R.; Dodia, C.R.; Jain, M.K.; Fisher, A.B. Purification and characterization of a calcium-independent acidic phospholipase A2 from rat lung (1994), Biochem. J., 304, 131-137.
[Nakatani 1994] Nakatani, Y.; Hara, S.; Murakami, M.; Kudo, I.; Inoue, K. Characterization of cytosolic phospholipase A2 in rat mastocystoma RBL-2H3 (1994), Biol. Pharm. Bull., 17, 47-50.
[Steiner 1991] Steiner, M. Localization and characterization of phospholipase A2 in mouse mammary gland-derived cells (1991), Arch. Biochem. Biophys., 286, 293-299.
[Vignais 1976] Vignais, P.M.; Colbeau, A.; Ngo-Tri, H.; Pilarska, M. Characterization and subcellular localization of lipase and phospholipase A activities in rat liver (1976), Lipids, 1, 117-126.
[Rahman 1973] Rahman, Y.E.; Cerny, E.A.; Peraino, C. Purification and some properties of rat spleen phospholipase A (1973), Biochim. Biophys. Acta, 321, 526-535.
[Hanahan 1971] Hanahan, D.J. Phospholipases (1971), The Enzymes, 3rd Ed. (Boyer, P. D. , ed. ), 5, 71-85.
[Winstead 2000] Winstead, M.V.; Balsinde, J.; Dennis, E.A. Calcium-independent phospholipase A2: structure and function (2000), Biochim. Biophys. Acta, 1488, 28-39.
[Lee 2003] Lee, D.; Won, J.H.; Auh, C.K.; Park, Y.M. Purification and characterization of a cytosolic phospholipase A2 from rat liver (2003), Mol. Cells, 16, 361-367.
[Farooqui 2000] Farooqui, A.A.; Ong, W.Y.; Horrocks, L.A.; Farooqui, T. Brain cytosolic phospholipase A2: localization, role, and involvement in neurological diseases (2000), Neuroscientist, 6, 169-180.
[Song 2006] Song, H.; Ramanadham, S.; Bao, S.; Hsu, F.F.; Turk, J. A bromoenol lactone suicide substrate inactivates group VIA phospholipase A2 by generating a diffusible bromomethyl keto acid that alkylates cysteine thiols (2006), Biochemistry, 45, 1061-1073.
[Kolko 2006] Kolko, M.; Christoffersen, N.R.; Barreiro, S.G.; Miller, M.L.; Pizza, A.J.; Bazan, N.G. Characterization and location of secretory phospholipase A2 groups IIE, V, and X in the rat brain (2006), J. Neurosci. Res., 83, 874-882.
[Kita 2006] Kita, Y.; Ohto, T.; Uozumi, N.; Shimizu, T. Biochemical properties and pathophysiological roles of cytosolic phospholipase A2s (2006), Biochim. Biophys. Acta, 1761, 1317-1322.
[Gopalsamy 2006] Gopalsamy, A.; Yang, H.; Ellingboe, J.W.; McKew, J.C.; Tam, S.; Joseph-McCarthy, D.; Zhang, W.; Shen, M.; Clark, J.D. 1,2,4-Oxadiazolidin-3,5-diones and 1,3,5-triazin-2,4,6-triones as cytosolic phospholipase A2alpha inhibitors (2006), Bioorg. Med. Chem. Lett., 16, 2978-2981.
[Bailey 2007] Bailey, R.W.; Olson, E.D.; Vu, M.P.; Brueseke, T.J.; Robertson, L.; Christensen, R.E.; Parker, K.H.; Judd, A.M.; Bell, J.D. Relationship between membrane physical properties and secretory phospholipase A2 hydrolysis kinetics in S49 cells during ionophore-induced apoptosis (2007), Biophys. J., 93, 2350-2362.
[Abe 2006] Abe, A.; Hiraoka, M.; Shayman, J.A. Positional specificity of lysosomal phospholipase A2 (2006), J. Lipid Res., 47, 2268-2279.
[Wu 2009] Wu, Y.; Feinstein, S.I.; Manevich, Y.; Chowdhury, I.; Pak, J.H.; Kazi, A.; Dodia, C.; Speicher, D.W.; Fisher, A.B. Mitrogen-activated protein kinase-mediated phosphorylation of peroxiredoxin 6 regulates its phospholipase A2 activity (2009), Biochem. J., 419, 669-679.
[Grkovich 2009] Grkovich, A.; Armando, A.; Quehenberger, O.; Dennis, E.A. TLR-4 mediated group IVA phospholipase A2 activation is phosphatidic acid phosphohydrolase 1 and protein kinase C dependent (2009), Biochim. Biophys. Acta, 1791, 975-982.
[Bate 2008] Bate, C.; Tayebi, M.; Williams, A. Sequestration of free cholesterol in cell membranes by prions correlates with cytoplasmic phospholipase A2 activation (2008), BMC Biol., 6, 8.
[Burke 2009a] Burke, J.E.; Dennis, E.A. Phospholipase A2 biochemistry (2009), Cardiovasc. Drugs Ther., 23, 49-59.
[Duncan 2008] Duncan, R.E.; Sarkadi-Nagy, E.; Jaworski, K.; Ahmadian, M.; Sul, H.S. Identification and functional characterization of adipose-specific phospholipase A2 (AdPLA) (2008), J. Biol. Chem., 283, 25428-25436.
[Cunningham 2008] Cunningham, T.J.; Yao, L.; Lucena, A. Product inhibition of secreted phospholipase A2 may explain lysophosphatidylcholines unexpected therapeutic properties (2008), J. Inflamm., 5, 17.
[Oslund 2008] Oslund, R.C.; Cermak, N.; Gelb, M.H. Highly specific and broadly potent inhibitors of mammalian secreted phospholipases A2 (2008), J. Med. Chem., 51, 4708-4714.
[Song 2009] Song, C.; Zhang, X.Y.; Manku, M. Increased phospholipase A2 activity and inflammatory response but decreased nerve growth factor expression in the olfactory bulbectomized rat model of depression: effects of chronic ethyl-eicosapentaenoate treatment (2009), J. Neurosci., 29, 14-22.
[Peroutka 2008] Peroutka, R.J.; Elshourbagy, N.; Piech, T.; Butt, T.R. Enhanced protein expression in mammalian cells using engineered SUMO fusions: secreted phospholipase A2 (2008), Protein Sci., 17, 1586-1595.
[Ma 2010] Ma, L.; Uchida, H.; Nagai, J.; Inoue, M.; Aoki, J.; Ueda, H. Evidence for de novo synthesis of lysophosphatidic acid in the spinal cord through phospholipase A2 and autotaxin in nerve injury-induced neuropathic pain (2010), J. Pharmacol. Exp. Ther., 333, 540-546.
[Boittin 2010] Boittin, F.X.; Shapovalov, G.; Hirn, C.; Ruegg, U.T. Phospholipase A2-derived lysophosphatidylcholine triggers Ca2+ entry in dystrophic skeletal muscle fibers (2010), Biochem. Biophys. Res. Commun., 391, 401-406.
[Kirincich 2009] Kirincich, S.J.; Xiang, J.; Green, N.; Tam, S.; Yang, H.Y.; Shim, J.; Shen, M.W.; Clark, J.D.; McKew, J.C. Benzhydrylquinazolinediones: novel cytosolic phospholipase A2alpha inhibitors with improved physicochemical properties (2009), Bioorg. Med. Chem., 17, 4383-4405.
[Chalbot 2009] Chalbot, S.; Zetterberg, H.; Blennow, K.; Fladby, T.; Grundke-Iqbal, I.; Iqbal, K. Cerebrospinal fluid secretory Ca2+-dependent phospholipase A2 activity is increased in Alzheimer disease (2009), Clin. Chem., 55, 2171-2179.
[Tai 2010] Tai, N.; Kuwabara, K.; Kobayashi, M.; Yamada, K.; Ono, T.; Seno, K.; Gahara, Y.; Ishizaki, J.; Hori, Y. Cytosolic phospholipase A2 alpha inhibitor, pyrroxyphene, displays anti-arthritic and anti-bone destructive action in a murine arthritis model (2010), Inflamm. Res., 59, 53-62.
[Bhattacharya 2009] Bhattacharya, A.; Muller, F.L.; Liu, Y.; Sabia, M.; Liang, H.; Song, W.; Jang, Y.C.; Ran, Q.; Van Remmen, H. Denervation induces cytosolic phospholipase A2-mediated fatty acid hydroperoxide generation by muscle mitochondria (2009), J. Biol. Chem., 284, 46-55.
[Burke 2009c] Burke, J.; Dennis, E. Phospholipase A2 structure/function, mechanism, and signaling (2009), J. Lipid Res., 50 Suppl, S237-S242.
[Markakis 2010] Markakis, K.P.; Koropouli, M.K.; Grammenou-Savvoglou, S.; van Winden, E.C.; Dimitriou, A.A.; Demopoulos, C.A.; Tselepis, A.D.; Kotsifaki, E.E. Implication of lipoprotein associated phospholipase A2 activity on oxidized low density lipoprotein uptake by macrophages (2010), J. Lipid Res., 51, 2191-2201.
[De-Paula 2010] De-Paula, V.J.; Schaeffer, E.L.; Talib, L.L.; Gattaz, W.F.; Forlenza, O.V. Inhibition of phospholipase A2 increases Tau phosphorylation at Ser214 in embryonic rat hippocampal neurons (2010), Prostaglandins Leukot. Essent. Fatty Acids, 82, 57-60.
[Du 2011] Du, Y.R.; Xiao, Y.; Lu, Z.M.; Ding, J.; Xie, F.; Fu, H.; Wang, Y.; Strong, J.A.; Zhang, J.M.; Chen, J. Melittin activates TRPV1 receptors in primary nociceptive sensory neurons via the phospholipase A2 cascade pathways (2011), Biochem. Biophys. Res. Commun., 408, 32-37.
[Ghomashchi 2010] Ghomashchi, F.; Naika, G.S.; Bollinger, J.G.; Aloulou, A.; Lehr, M.; Leslie, C.C.; Gelb, M.H. Interfacial kinetic and binding properties of mammalian group IVB phospholipase A2 (cPLA2beta) and comparison with the other cPLA2 isoforms (2010), J. Biol. Chem., 285, 36100-36111.
[Escoffier 2011] Escoffier, J.; Pierre, V.; Jemel, I.; Munch, L.; Boudhraa, Z.; Ray, P.; De Waard, M.; Lambeau, G.; Arnoult, C. Group X secreted phospholipase A2 specifically decreases sperm motility in mice (2011), J. Cell. Physiol., 226, 2601-2609.
[Song 2012] Song, H.S.; Choi, M.Y.; Ko, M.S.; Jeong, J.M.; Kim, Y.H.; Jang, B.H.; Sung, J.H.; Kim, M.G.; Whang, W.K.; Sim, S.S. Competitive inhibition of cytosolic Ca2+-dependent phospholipase A2 by acteoside in RBL-2H3 cells (2012), Arch. Pharm. Res., 35, 905-910.
[Zizza 2012] Zizza, P.; Iurisci, C.; Bonazzi, M.; Cossart, P.; Leslie, C.C.; Corda, D.; Mariggio, S. Phospholipase A2IValpha regulates phagocytosis independent of its enzymatic activity (2012), J. Biol. Chem., 287, 16849-16859.
[Naini 2016] Naini, S.M.; Choukroun, G.J.; Ryan, J.R.; Hentschel, D.M.; Shah, J.V.; Bonventre, J.V. Cytosolic phospholipase A2alpha regulates G1 progression through modulating FOXO1 activity (2016), FASEB J., 30, 1155-1170 .
[Fisher 2018] Fisher, A.B. The phospholipase A2 activity of peroxiredoxin 6 (2018), J. Lipid Res., 59, 1132-1147 .
[Chuang 2015] Chuang, D.Y.; Simonyi, A.; Kotzbauer, P.T.; Gu, Z.; Sun, G.Y. Cytosolic phospholipase A2 plays a crucial role in ROS/NO signaling during microglial activation through the lipoxygenase pathway (2015), J. Neuroinflammation, 12, 199 .
[Yamamoto 2017] Yamamoto, K.; Miki, Y.; Sato, H.; Murase, R.; Taketomi, Y.; Murakami, M. Secreted phospholipase A2 specificity on natural membrane phospholipids (2017), Methods Enzymol., 583, 101-117 .